Olfr832 (MGI:MGI:3030666)
GO-CAM causal activity model. Organism: Mus musculus.

Annotated activities:
- Or7g19 acts causally upstream of or within G protein-coupled receptor signaling pathway [PMID 14611657]
- Or7g19 acts causally upstream of or within sensory perception of smell [PMID 14611657]
- Or7g19 has olfactory receptor activity [PMID 14611657]
Other statements:
- Or7g19 (located in membrane) [PMID 14611657]